Pathway figure: Model summarizing the regulation of GR by TTC5
Paper: Regulation of Glucocorticoid Receptor Activity by a Stress Responsive Transcriptional Cofactor. Laura Davies, et al. Mol Endocrinol.  January 1, 2011;25(1):58-71. PMC5417301, Fig. 11
Text mining of the figure suggests these Homo sapiens genes: TTC5, MDM2, JMY

Caption: Model summarizing the regulation of GR by TTC5. Cellular stress regulates the complex formation between GR and TTC5. Through binding to GR, TTC5 stabilizes it by preventing the action of the ubiquitin proteasome pathway (UPP), possibly by preventing the action of the ubiquitin ligase Mdm2. Upon hormone binding, GR translocates to the nucleus and binds to glucocorticoid response elements in the regulatory regions of its target genes. TTC5 is present at GR regulated promoters and can regulate the transcriptional activity of GR, acting as a coactivator or corepressor, in a gene-specific manner. Hsps, p300, and JMY have all been shown to interact with TTC5 and could regulate GR transcriptional activity. In being sensitive to cellular stress, TTC5 can link the response of cells to glucocorticoids with cellular stresses, such as heat shock and DNA damage.
